Reaction: ADP (MNXM40333) [side 1] = ADP (MNXM40333) [side 2]
Mass and charge balanced. Transport between compartments.
Compounds:
- ADP (MNXM40333; chebi:456216), C10H12N5O10P2, charge -3, SMILES NC1=NC=NC2=C1N=CN2[C@@H]1O[C@H](COP(=O)([O-])OP(=O)([O-])[O-])[C@@H](O)[C@H]1O

The same reaction in each source database:
- BiGG: ADP C10H12N5O10P2 [chloroplast] = ADP C10H12N5O10P2 [cytosol]
- BiGG: ADP C10H12N5O10P2 [peroxisome] = ADP C10H12N5O10P2 [cytosol]
- BiGG: ADP C10H12N5O10P2 [mitochondrion] = ADP C10H12N5O10P2 [cytosol]
- BiGG: ADP C10H12N5O10P2 [model boundary] = ADP C10H12N5O10P2 [extracellular]
- BiGG: ADP C10H12N5O10P2 [model boundary] = ADP C10H12N5O10P2 [cytosol]
- Rhea: ADP(in) = ADP(out)
- SABIO-RK: ADP [inside] <=> ADP [outside]
- ModelSEED: ADP [outside] = ADP [inside]
- ModelSEED: ADP [inside] = ADP [outside]
- VMH: ADP [cytosol] => ADP [peroxisome]
- VMH: ADP [cytosol] => ADP [lysosome]

Names: ADP transporter,apicoplast; ADP transporter, peroxisomal; ADP/ATP antiport, mitochondria step 1; Adp exchange; Sink adp; TRANS-RXNBWI-115468.ce; R_TCM12; R_TCP21; TR_met112_c_x; TR_met112_c_r

Source identifiers: BiGG ADPtc, BiGG ADPtx, BiGG ATPt_m, BiGG EX_adp_e, BiGG SK_adp_c, Rhea 75783, SABIO-RK 14415, ModelSEED rxn29320, ModelSEED rxn31159, ModelSEED rxn31177, ModelSEED rxn32016, ModelSEED rxn32017, VMH ADPtx, VMH HMR_9018
MetaNetX MNXR95484
